Pathway: CDP-diacylglycerol biosynthesis
Organism: Pseudomonas fluorescens (strain ATCC BAA-477 / NRRL B-23932 / Pf-5)

Class: Phospholipid metabolism

Sub-pathway: CDP-diacylglycerol from sn-glycerol 3-phosphate
Step 1 of 3: Glycerol-3-phosphate acyltransferase, gene plsB (PFL_1161), UniProt Q4KHJ1, EC 2.3.1.15
  sn-glycerol 3-phosphate + an acyl-CoA = a 1-acyl-sn-glycero-3-phosphate + CoA [RHEA:15325]
  Location: Cell inner membrane; Peripheral membrane protein; Cytoplasmic side
  Evidence for the pathway: by sequence model
